MNXR187863: triphosphate--protein phosphotransferase

Reaction: diphosphate (MNXM11) = triphosphate (MNXM332) + Microsomal-membrane-proteins (MNXM531934)
Not balanced or not checked.
Compounds:
- diphosphate (MNXM11; chebi:33019), HO7P2, charge -3, SMILES [H]OP(=O)([O-])OP(=O)([O-])[O-]
- triphosphate (MNXM332; chebi:18036), O10P3, charge -5, SMILES O=P([O-])([O-])OP(=O)([O-])OP(=O)([O-])[O-]
- Microsomal-membrane-proteins (MNXM531934; seedM:cpd27521)
EC numbers: 2.7.99.1 (triphosphate--protein phosphotransferase)

The same reaction in each source database:
- ModelSEED rxn48208: Triphosphate + Microsomal-membrane-proteins = PPi
